Possible Homo sapiens genes, matched automatically to the figure's text: SOCS3, STAT3, JAK2, GRB2, RAF1, PDK1, MTOR, ADIPOQ, FASN, FABP4, DGAT1, CAMKK2

Caption: Schematic overview summarizing multiple interconnected leptin mechanisms regulating adipogenesis. The black arrows indicate activation processes while the red lines indicate inhibition. The dash arrow indicates the end adipogenic results. The area shaded orange within the cell reflecting mechanism 1 consists of four main pathways: the JAK2/STAT3 pathway, MAPK/ERK pathway, PI3K/Akt/mTOR pathway, and CAMKK2/AMPK pathway. The STAT3/SOCS3 pathway is the negative feedback inhibition pathway. The blue region inside the nucleus consists of early adipogenic regulators, while the green area includes master adipogenic regulators. The purple region inside the nucleus consists of anti-adipogenic transcription factors. The top is shaded green outside the cell reflecting mechanism 3 or adipose tissue microenvironment. Meanwhile, the box on the right, reflecting mechanism 2, consists of an intrinsic cellular identity that can affect the intracellular signaling and adipogenic transcription factors as depicted in the figure
Paper: Adipogenesis Under Leptin Control: Mechanisms and Model-Specific Effects. Amna Abu Na’aim, et al. Int J Mol Sci. 2026 Jun;27(11). PMC13256161, F1
Pathway figure: Schematic overview summarizing multiple interconnected leptin mechanisms regulating adipogenesis
